# COMMD1 (copper metabolism domain containing 1)

Organism: Homo sapiens
Source: CollecTRI2
Regulator class: candidate transcription cofactor
Content: signed links from curated resources and from text mining of abstracts (ExTRI2); counts in brackets are statements of an increase or a decrease

Activated targets (10):
- ATP7B (ATPase copper transporting beta): ExTRI2 (2 up, 2 down); PMID 37027943, 22130675, 20433422, 24691167, 17919502
- CCDC22 (CCC complex scaffolding subunit CCDC22): ExTRI2; PMID 29545368
- CCDC93 (CCC complex scaffolding subunit CCDC93): ExTRI2; PMID 29545368
- CFTR (CF transmembrane conductance regulator): ExTRI2 (2 up, 0 down); PMID 21483833, 23892095
- IL31RA (interleukin 31 receptor A): ExTRI2; PMID 21778237
- NFKBIA (NFKB inhibitor alpha): ExTRI2; PMID 14685242
- SKP2 (S-phase kinase associated protein 2): ExTRI2; PMID 27677741
- SLC12A2 (solute carrier family 12 member 2): ExTRI2 (4 up, 0 down); PMID 23515529
- SOD1 (superoxide dismutase 1): ExTRI2 (2 up, 2 down); PMID 20595380, 24691167
- VHL (von Hippel-Lindau tumor suppressor): ExTRI2; PMID 19802386

Repressed targets (13):
- HIF1A (hypoxia inducible factor 1 subunit alpha): ExTRI2; PMID 24691167, 19802386, 30667321, 17786049
- CXCL8 (C-X-C motif chemokine ligand 8): ExTRI2; PMID 23892095
- VEGFA (vascular endothelial growth factor A): ExTRI2; PMID 19802386
- BCL2 (BCL2 apoptosis regulator): ExTRI2; PMID 33900545
- RELA (RELA proto-oncogene, NF-kB subunit): ExTRI2 (1 up, 1 down); PMID 24691167, 30719501, 25072958
- CP (ceruloplasmin): ExTRI2; PMID 22216203
- SCNN1D (sodium channel epithelial 1 subunit delta): ExTRI2 (0 up, 3 down); PMID 21741370
- NEDD4L (NEDD4 like E3 ubiquitin protein ligase): ExTRI2; PMID 20237237
- BAX (BCL2 associated X, apoptosis regulator): ExTRI2; PMID 33900545
- SCNN1G (sodium channel epithelial 1 subunit gamma): ExTRI2; PMID 20237237
- ATP7A (ATPase copper transporting alpha): ExTRI2 (0 up, 2 down); PMID 22130675, 24691167
- CCND1 (cyclin D1): ExTRI2 (1 up, 1 down); PMID 28604741
- BNIP3 (BCL2 interacting protein 3): ExTRI2; PMID 19802386

Targets with no sign in the literature, given a positive sign by the database's default rules (3):
- CDKN1A (cyclin dependent kinase inhibitor 1A): ExTRI2; PMID 30667321
- EP300 (EP300 lysine acetyltransferase): ExTRI2; PMID 30667321
- ICAM1 (intercellular adhesion molecule 1): ExTRI2; PMID 19270718
